JAKMIP3 (Homo sapiens): relations recorded in Comparative Toxicogenomics Database

JAKMIP3 is affected by Aflatoxin B2 alpha [PMID 30157460]; Arsenic [PMID 25304211]; N(alpha)-methyl-L-tryptophan [PMID 31054353]; aflatoxin B1 [PMID 22100608, 27153756, 30157460]; amiodarone [PMID 19774075]; benzene [PMID 19162166]; benzo[a]pyrene [PMID 27901495, 30157460]; benzo[e]pyrene [PMID 30157460]; bisphenol A [PMID 31601247]; diazinon [PMID 22964155]; fonofos [PMID 22847954]; lead(0) [PMID 28903495, 37386098]; melphalan [PMID 22363485]; methapyrilene [PMID 30157460]; niclosamide [PMID 36318118]; parathion [PMID 22847954]; sodium arsenite [PMID 29301061, 32844245]; sunitinib [PMID 31533062]; terbufos [PMID 22847954]; valproic acid [PMID 29154799].